EC 6.2.1.64: E1 NEDD8-activating enzyme (BRENDA)
MetaCyc pathways: protein NEDDylation

Protein:
- Homo sapiens, Schizosaccharomyces pombe, Mus musculus, Danio rerio [Bruzzese 2009, Yashiroda 2003, Ohki 2009, Muraoka 2019, Yang 2013, Yu 2019, Osaka 1998, Walden 2003]
- UBA1 (P22314), UBA3 (Q8TBC4) (UBA3 (Q8TBC4): isoform Uba3); Homo sapiens [Tokgoez 2012]
- UBA3 (Q99344); Saccharomyces cerevisiae [Gong 1999]

Natural substrates and products:
- AMP + diphosphate + [E1 NEDD8-activating enzyme]-S-[NEDD8 protein]-yl-L-cysteine <=> ATP + [NEDD8 protein] + [E1 NEDD8-activating enzyme]-L-cysteine; Homo sapiens [Bruzzese 2009]
- ATP + [NEDD8 protein] + [E1 NEDD8-activating enzyme]-L-cysteine -> AMP + diphosphate + [E1 NEDD8-activating enzyme]-S-[NEDD8 protein]-yl-L-cysteine; Mus musculus, Homo sapiens, Danio rerio, Saccharomyces cerevisiae [Ohki 2009, Yang 2013, Yu 2019, Osaka 1998, Gong 1999, Walden 2003]
- ATP + [NEDD8 protein] + [E1 NEDD8-activating enzyme]-L-cysteine -> AMP + diphosphate + [UBC12]-S-[NEDD8 protein]-yl-L-cysteine; Saccharomyces cerevisiae [Gong 1999]
- ATP + [NEDD8 protein] + [E1 NEDD8-activating enzyme]-L-cysteine <=> AMP + diphosphate + [E1 NEDD8-activating enzyme]-S-[NEDD8 protein]-yl-L-cysteine; Homo sapiens [Bruzzese 2009]

Substrates and products:
- proteins But1 and But2 proteins bind to the catalytic subunit Uba3; Schizosaccharomyces pombe [Yashiroda 2003]
- the enzyme exhibits very low activity with ubiquitin, SUMO1, SUMO2, MAPLC3A, GABRAP, GATE-16, Ufm-1, FAT10 and ISG-15; Homo sapiens [Bruzzese 2009]
- ATP + [NEDD8 protein] + [E1 NEDD8-activating enzyme]-L-cysteine -> AMP + diphosphate + [E1 NEDD8-activating enzyme]-S-[NEDD8 protein]-yl-L-cysteine; Homo sapiens [Osaka 1998]
- ATP + ubiquitin + [ubiquitin-activating protein UBA1]-L-cysteine -> AMP + diphosphate + [ubiquitin-activating protein UBA1]-S-ubiquitinyl-L-cysteine; Homo sapiens [Tokgoez 2012]
- ATP + ubiquitin + [ubiquitin-activating protein Uba3]-L-cysteine -> AMP + diphosphate + [ubiquitin-activating protein Uba3]-S-ubiquitinyl-L-cysteine; Homo sapiens [Tokgoez 2012]

Cofactors:
- ATP; Homo sapiens [Bruzzese 2009]

Metals and ions:
- Mg2+ (10 mM used in assay conditions); Homo sapiens [Bruzzese 2009]
- Mg2+ (required, 10 mM used in assay conditions); Homo sapiens [Walden 2003]

Inhibitors (-):
- MLN4924 (potent and specific inhibitor); Danio rerio [Yu 2019]
- MLN4924 (the Nedd8-MLN4924 adduct is a tight-binding inhibitor of the enzyme); Homo sapiens [Yang 2013]
- TAS4464 (highly potent inhibitor); Homo sapiens [Muraoka 2019]

KM:
- 0.0006 mM for ubiquitin (mutant DELTA946, pH not specified in the publication, temperature not specified in the publication); Homo sapiens [Tokgoez 2012]
- 0.0008 mM for ubiquitin (wild-type, pH not specified in the publication, temperature not specified in the publication); Homo sapiens [Tokgoez 2012]
- 0.0012 mM for ubiquitin (chimeric Ub1, pH not specified in the publication, temperature not specified in the publication); Homo sapiens [Tokgoez 2012]
- 0.0045 mM for ATP (chimeric Ub1, pH not specified in the publication, temperature not specified in the publication); Homo sapiens [Tokgoez 2012]
- 0.0054 mM for ATP (mutant DELTA946, pH not specified in the publication, temperature not specified in the publication); Homo sapiens [Tokgoez 2012]
- 0.0055 mM for ATP (wild-type, pH not specified in the publication, temperature not specified in the publication); Homo sapiens [Tokgoez 2012]
- 0.011 mM for diphosphate (at pH 7.5 and 37°C); Homo sapiens [Bruzzese 2009]
- 0.02 mM for ATP (mutant DELTA348, pH not specified in the publication, temperature not specified in the publication); Homo sapiens [Tokgoez 2012]
- 0.103 mM for ATP (wild-type, pH not specified in the publication, temperature not specified in the publication); Homo sapiens [Tokgoez 2012]
- 0.175 mM for ATP (at pH 7.5 and 37°C); Homo sapiens [Bruzzese 2009]

kcat:
- 0.000075 s-1 for ATP (chimeric Ub1, pH not specified in the publication, temperature not specified in the publication); Homo sapiens [Tokgoez 2012]
- 0.00013 s-1 for ATP (mutant DELTA946, pH not specified in the publication, temperature not specified in the publication); Homo sapiens [Tokgoez 2012]
- 0.49 s-1 for ATP (at pH 7.5 and 37°C); Homo sapiens [Bruzzese 2009]
- 0.54 s-1 for diphosphate (at pH 7.5 and 37°C); Homo sapiens [Bruzzese 2009]
- 3.1 s-1 for ATP (mutant DELTA348, pH not specified in the publication, temperature not specified in the publication); Homo sapiens [Tokgoez 2012]
- 3.4 s-1 for ATP (wild-type, pH not specified in the publication, temperature not specified in the publication); Homo sapiens [Tokgoez 2012]
- 3.5 s-1 for ATP (wild-type, pH not specified in the publication, temperature not specified in the publication); Homo sapiens [Tokgoez 2012]

Function:
- malfunction (when neddylation is blocked by the enzyme inhibitor MLN4924, the cellular and organismal antiviral response is suppressed. enzyme gene disruption increases the sensitivity of zebrafish to spring viremia of carp virus infection); Danio rerio [Yu 2019]

Source tissue:
- HCT-116 cell; Homo sapiens [Yang 2013]
- KMS-11 cell; Homo sapiens [Muraoka 2019]
- KMS-12-BM cell; Homo sapiens [Muraoka 2019]
- KMS-26 cell; Homo sapiens [Muraoka 2019]
- MM1-S cell; Homo sapiens [Muraoka 2019]
- multiple myeloma cell; Homo sapiens [Muraoka 2019]

Variants:
- generation of a chimeric Ub1 isoform carrying the beta-grasp domain of Uba3. Ternary complex stoichiometries for wild type and chimeric Uba1 are identical showing that the beta-grasp domain is not required in the Uba1 catalytic cycle; Homo sapiens [Tokgoez 2012]
- DELTA946 (truncation of the Uba1 carboxyl-terminal beta-grasp domain reduces cognate Ubc2b binding by 31-fold and kcat by 33500-fold); Homo sapiens [Tokgoez 2012]
- DELTA946 (truncation of the Uba3 carboxyl-terminal beta-grasp domain, no effect on cognate Ubc12 thiolester formation); Homo sapiens [Tokgoez 2012]

Subunits:
- x * 106600, analytical ultracentrifugation; Homo sapiens [Walden 2003]
- x * 110100, calculated from amino acid sequence; Homo sapiens [Walden 2003]
- x * 49300, calculated from amino acid sequence; Saccharomyces cerevisiae [Gong 1999]
- x * about 50000, Uba3, SDS-PAGE; Mus musculus [Ohki 2009]
- x * about 80000, APPBP1, SDS-PAGE; Mus musculus [Ohki 2009]

pI:
- 5.1 (calculated from amino acid sequence); Saccharomyces cerevisiae [Gong 1999]

Crystal structure:
- quaternary complex between human APPBP1-UBA3, a heterodimeric E1, NEDD8 and ATP, hanging drop vapor diffusion method, using 10.5-10.7% (w/v) PEG 10k, 0.1 M Tris, 0.4 M NaCl, 10% (w/v) PEG400, 5 mM dithiothreitol (pH 8.0-8.5); Homo sapiens [Walden 2003]

Cloning:
- expressed in Escherichia coli BL21(DE3) cells; Mus musculus [Ohki 2009]
- expressed in Sf9 insect cells; Homo sapiens [Bruzzese 2009]

Purification:
- glutathione affinity chromatography, and anion exchange chromatography and gel filtration; Homo sapiens [Walden 2003]
- glutathione-Sepharose column chromatography; Saccharomyces cerevisiae [Gong 1999]
- HisTrap column chromatography, HiTrap Q column chromatography and Superdex 75 gel filtration; Homo sapiens [Yang 2013]
- Ni Sepharose 6 column chromatography and Talon affinity resin column chromatography, and glutathione Sepharose 4 column chromatography; Mus musculus [Ohki 2009]

Names used:
- APP-BP-1; Homo sapiens [Bruzzese 2009]
- APP-BP1; Homo sapiens [Osaka 1998]
- APPBP1; Mus musculus [Ohki 2009]
- APPBP1-UBA3; Homo sapiens [Walden 2003]
- NAE; Homo sapiens, Danio rerio [Bruzzese 2009, Yang 2013, Yu 2019]
- NAEalpha; Homo sapiens [Bruzzese 2009]
- NAEbeta; Homo sapiens [Bruzzese 2009]
- NEDD8 activating E1-like enzyme; Mus musculus [Ohki 2009]
- NEDD8 activating enzyme; Homo sapiens [Bruzzese 2009]
- NEDD8 activating enzyme E1; Homo sapiens, Danio rerio [Muraoka 2019, Yu 2019]
- NEDD8 E1; Homo sapiens [Yang 2013]
- NEDD8's E1; Homo sapiens [Walden 2003]
- NEDD8-activating enzyme; Schizosaccharomyces pombe, Homo sapiens [Yashiroda 2003, Yang 2013]
- NEDD8-activating enzyme E1 catalytic subunit; Homo sapiens [Tokgoez 2012]
- Uba1; Homo sapiens [Tokgoez 2012]
- Uba3; Homo sapiens, Mus musculus [Tokgoez 2012, Bruzzese 2009, Ohki 2009, Osaka 1998]
- Uba3 (catalytic subunit); Schizosaccharomyces pombe [Yashiroda 2003]
- Uba3 (catalytic subunit, gene name); Saccharomyces cerevisiae [Gong 1999]
- ubiquitin-like modifier-activating enzyme 1; Homo sapiens [Tokgoez 2012]

References:
[Tokgoez 2012] Tokgoez, Z.; Siepmann, T.J.; Streich, F.; Kumar, B.; Klein, J.M.; Haas, A.L. E1-E2 interactions in ubiquitin and Nedd8 ligation pathways (2012), J. Biol. Chem., 287, 311-321.
[Bruzzese 2009] Bruzzese, F.J.; Tsu, C.A.; Ma, J.; Loke, H.K.; Wu, D.; Li, Z.; Tayber, O.; Dick, L.R. Development of a charcoal paper adenosine triphosphate pyrophosphate exchange assay kinetic characterization of NEDD8 activating enzyme (2009), Anal. Biochem., 394, 24-29 .
[Yashiroda 2003] Yashiroda, H.; Tanaka, K. But1 and But2 proteins bind to Uba3, a catalytic subunit of E1 for neddylation, in fission yeast (2003), Biochem. Biophys. Res. Commun., 311, 691-695 .
[Ohki 2009] Ohki, Y.; Funatsu, N.; Konishi, N.; Chiba, T. The mechanism of poly-NEDD8 chain formation in vitro (2009), Biochem. Biophys. Res. Commun., 381, 443-447 .
[Muraoka 2019] Muraoka, H.; Yoshimura, C.; Kawabata, R.; Tsuji, S.; Hashimoto, A.; Ochiiwa, H.; Nakagawa, F.; Fujioka, Y.; Matsuo, K.; Ohkubo, S. Activity of TAS4464, a novel NEDD8 activating enzyme E1 inhibitor, against multiple myeloma via inactivation of nuclear factor ?B pathways (2019), Cancer Sci., 110, 3802-3810 .
[Yang 2013] Yang, X.; Brownell, J.E.; Xu, Q.; Zhu, F.; Ma, J.; Loke, H.K.; Rollins, N.; Soucy, T.A.; Minissale, J.J.; Thomas, M.P.; Mallender, W.D.; Dick, L.R.; Li, P.; Liao, H. Absolute quantification of E1, ubiquitin-like proteins and Nedd8-MLN4924 adduct by mass spectrometry (2013), Cell Biochem. Biophys., 67, 139-147 .
[Yu 2019] Yu, G.; Liu, X.; Tang, J.; Xu, C.; Ouyang, G.; Xiao, W. Neddylation facilitates the antiviral response in zebrafish (2019), Front. Immunol., 10, 1432 .
[Osaka 1998] Osaka, F.; Kawasaki, H.; Aida, N.; Saeki, M.; Chiba, T.; Kawashima, S.; Tanaka, K.; Kato, S. A new NEDD8-ligating system for cullin-4A (1998), Genes Dev., 12, 2263-2268 .
[Gong 1999] Gong, L.; Yeh, E. Identification of the activating and conjugating enzymes of the NEDD8 conjugation pathway (1999), J. Biol. Chem., 274, 12036-12042 .
[Walden 2003] Walden, H.; Podgorski, M.; Huang, D.; Miller, D.; Howard, R.; Minor Jr., D.; Holton, J.; Schulman, B. The structure of the APPBP1-UBA3-NEDD8-ATP complex reveals the basis for selective ubiquitin-like protein activation by an E1 (2003), Mol. Cell., 12, 1427-1437 .